DARS2 (Homo sapiens): relations recorded in HumanCyc
The pairs below are inferred automatically from reactions and complexes. Any citations are for those, not for the pair itself.

DARS2 catalyses a step that follows the step catalysed by ACY3; AGA [PMID 10571008]; ASPA [PMID 17194761, 18280251]; ASPG [PMID 28542249]; ASRGL1 [PMID 19839645]; GOT1 [PMID 7460273]; GOT1L1; SLC1A1; SLC1A2; SLC1A6.
DARS2 catalyses a step that precedes the step catalysed by AK1; AK2; AK3 [PMID 218813, 15779907, 17384640]; AK4; AK5 [PMID 10215863]; AK7; AK8; AMPD1; AMPD2 [PMID 7646062, 15646034]; AMPD3; NT5C1A [PMID 8967393, 11133996]; NT5C1B; NT5C2; NT5C3A; NT5E.